RHEA:33771: CDP-N-methylethanolamine + a 1,2-diacyl-sn-glycerol = a 1,2-diacyl-sn-glycero-3-phospho-N-methylethanolamine + CMP + H(+)

Left side:
- CDP-N-methylethanolamine [CDP-N-methylethanolamine(1−)]: CHEBI:57547; formula C12H21N4O11P2, charge -1; SMILES C[NH2+]CCOP(=O)([O-])OP(=O)([O-])OC[C@H]1O[C@@H](n2ccc(N)nc2=O)[C@H](O)[C@@H]1O
- a 1,2-diacyl-sn-glycerol [1,2-diacyl-sn-glycerol]: CHEBI:17815; formula C5H6O5R2, charge 0; SMILES [1*]C(=O)OC[C@H](CO)OC([2*])=O
Right side:
- a 1,2-diacyl-sn-glycero-3-phospho-N-methylethanolamine [1,2-diacyl-sn-glycero-3-phospho-N-methylethanolamine zwitterion]: CHEBI:64573; formula C8H14NO8PR2, charge 0; SMILES [1*]C(=O)OC[C@H](COP(=O)([O-])OCC[NH2+]C)OC([2*])=O
- CMP [cytidine 5'-monophosphate(2−)]: CHEBI:60377; formula C9H12N3O8P, charge -2; SMILES Nc1ccn([C@@H]2O[C@H](COP(=O)([O-])[O-])[C@@H](O)[C@H]2O)c(=O)n1
- H(+) [hydron]: CHEBI:15378; formula H, charge 1; SMILES [H+]
Reaction SMILES (left to right): C[NH2+]CCOP(=O)([O-])OP(=O)([O-])OC[C@H]1O[C@@H](N2C=CC(N)=NC2=O)[C@H](O)[C@@H]1O.[1*]C(=O)OC[C@H](CO)OC([2*])=O>>[1*]C(=O)OC[C@H](COP(=O)([O-])OCC[NH2+]C)OC([2*])=O.NC1=NC(=O)N([C@@H]2O[C@H](COP(=O)([O-])[O-])[C@@H](O)[C@H]2O)C=C1.[H+]
Status: approved, chemically balanced.

Enzymes curated in Swiss-Prot (1 proteins, 1 organisms):
- Saccharomyces cerevisiae (strain ATCC 204508 / S288c) (Baker's yeast): EPT1, Choline/ethanolaminephosphotransferase 1 (P22140; physiological direction left-to-right; experimental; PMID:1847919)

Literature: PMID:1847919
